ModelSEED biochemistry: compounds

4-hydroxy-8(E)-sphingenine-22:0 (cpd25845): formula C40H79NO4, charge 0, mass 637.0; SMILES CCCCCCCCC/C=C/CCC[C@@H](O)[C@@H](O)[C@H](CO)NC(=O)CCCCCCCCCCCCCCCCCCCCC; InChIKey NKJMWDBSQFISEX-MWAAQZFUSA-N; synonyms (8E)-4-hydroxy-sphing-8-enine-22:0; (8E)-4-hydroxy-sphing-8-enine-22:0 ceramide; (8E)-4-hydroxy-sphing-8-enine-behenic acid; (8E)-4-hydroxy-sphing-8-enine-docasanoate; (8E)-4-hydroxy-sphing-8-enine-docasanoic acid; 4-hydroxy-8(E)-sphingenine-behenic acid; 4-hydroxy-8(E)-sphingenine-docasanoate; 4-hydroxy-8(E)-sphingenine-docasanoic acid; MetaCyc CPD-9802
4-hydroxy-8(Z)-sphingenine-26:0 (cpd25846): formula C44H87NO4, charge 0, mass 693.0; SMILES CCCCCCCCC/C=C\CCC[C@@H](O)[C@@H](O)[C@H](CO)NC(=O)CCCCCCCCCCCCCCCCCCCCCCCCC; InChIKey BNTSRXHBAPIDEL-LWXJTOAVSA-N; synonyms (8Z)-4-hydroxy-sphing-8-enine-26:0; (8Z)-4-hydroxy-sphing-8-enine-26:0 ceramide; (8Z)-4-hydroxy-sphing-8-enine-ceratinic acid; (8Z)-4-hydroxy-sphing-8-enine-ceric acid; (8Z)-4-hydroxy-sphing-8-enine-cerinic acid; (8Z)-4-hydroxy-sphing-8-enine-cerotic acid; (8Z)-4-hydroxy-sphing-8-enine-hexacosanoate; (8Z)-4-hydroxy-sphing-8-enine-hexacosanoic acid; MetaCyc CPD-9804
4-hydroxy-8(E)-sphingenine-26:0 (cpd25847): formula C44H87NO4, charge 0, mass 693.0; SMILES CCCCCCCCC/C=C/CCC[C@@H](O)[C@@H](O)[C@H](CO)NC(=O)CCCCCCCCCCCCCCCCCCCCCCCCC; InChIKey BNTSRXHBAPIDEL-KMJLKMRPSA-N; synonyms (8E)-4-hydroxy-sphing-8-enine-26:0; (8E)-4-hydroxy-sphing-8-enine-26:0 ceramide; (8E)-4-hydroxy-sphing-8-enine-ceratinic acid; (8E)-4-hydroxy-sphing-8-enine-ceric acid; (8E)-4-hydroxy-sphing-8-enine-cerinic acid; (8E)-4-hydroxy-sphing-8-enine-cerotic acid; (8E)-4-hydroxy-sphing-8-enine-hexacosanoate; (8E)-4-hydroxy-sphing-8-enine-hexacosanoic acid; MetaCyc CPD-9805
4-hydroxy-8(Z)-sphingenine-16:0 (cpd25848): formula C34H67NO4, charge 0, mass 553.0; SMILES CCCCCCCCC/C=C\CCC[C@@H](O)[C@@H](O)[C@H](CO)NC(=O)CCCCCCCCCCCCCCC; InChIKey SUMVQFSAPMASFY-VYIUJJFLSA-N; synonyms (8Z)-4-hydroxy-sphing-8-enine-16:0; (8Z)-4-hydroxy-sphing-8-enine-16:0, ceramide; (8Z)-4-hydroxy-sphing-8-enine-hexadecanoate; (8Z)-4-hydroxy-sphing-8-enine-hexadecanoic acid; (8Z)-4-hydroxy-sphing-8-enine-palmitic acid; 4-hydroxy-8(Z)-sphingenine-hexadecanoate; 4-hydroxy-8(Z)-sphingenine-hexadecanoic acid; 4-hydroxy-8(Z)-sphingenine-palmitic acid; MetaCyc CPD-9806
4-hydroxy-8(E)-sphingenine-16:0 (cpd25849): formula C34H67NO4, charge 0, mass 553.0; SMILES CCCCCCCCC/C=C/CCC[C@@H](O)[C@@H](O)[C@H](CO)NC(=O)CCCCCCCCCCCCCCC; InChIKey SUMVQFSAPMASFY-RUZOWBHUSA-N; synonyms (8E)-4-hydroxy-sphing-8-enine-16:0; (8E)-4-hydroxy-sphing-8-enine-hexadecanoate; (8E)-4-hydroxy-sphing-8-enine-hexadecanoic acid; (8E)-4-hydroxy-sphing-8-enine-palmitic acid; (8E)-4-hydroxysphing-8-enine-16:0, ceramide; 4-hydroxy-8(E)-sphingenine-hexadecanoate; 4-hydroxy-8(E)-sphingenine-hexadecanoic acid; 4-hydroxy-8(E)-sphingenine-palmitic acid; MetaCyc CPD-9810
4-hydroxy-8(Z)-sphingenine-20:0 (cpd25850): formula C38H75NO4, charge 0, mass 609.0; SMILES CCCCCCCCC/C=C\CCC[C@@H](O)[C@@H](O)[C@H](CO)NC(=O)CCCCCCCCCCCCCCCCCCC; InChIKey ASGPYKWSAHQKOG-RXOXOBFHSA-N; synonyms (8Z)-4-hydroxy-sphing-8-enine-20:0; (8Z)-4-hydroxy-sphing-8-enine-20:0 ceramide; (8Z)-4-hydroxy-sphing-8-enine-arachidic acid; (8Z)-4-hydroxy-sphing-8-enine-eicosanoate; (8Z)-4-hydroxy-sphing-8-enine-eicosanoic acid; 4-hydroxy-8(Z)-sphingenine-arachidic acid; 4-hydroxy-8(Z)-sphingenine-eicosanoate; 4-hydroxy-8(Z)-sphingenine-eicosanoic acid; MetaCyc CPD-9812
4-hydroxy-8(E)-sphingenine-20:0 (cpd25851): formula C38H75NO4, charge 0, mass 609.0; SMILES CCCCCCCCC/C=C/CCC[C@@H](O)[C@@H](O)[C@H](CO)NC(=O)CCCCCCCCCCCCCCCCCCC; InChIKey ASGPYKWSAHQKOG-MNPIJTFJSA-N; synonyms (8E)-4-hydroxy-sphing-8-enine-20:0; (8E)-4-hydroxy-sphing-8-enine-arachidic acid; (8E)-4-hydroxy-sphing-8-enine-eicosanoate; (8E)-4-hydroxy-sphing-8-enine-eicosanoic acid; (8E)-4-hydroxysphing-8-enine-20:0 ceramide; (8E)-eicosanoyl-4-hydroxy-sphing-8-enine; 4-hydroxy-8(E)-sphingenine-arachidic acid; 4-hydroxy-8(E)-sphingenine-eicosanoate; MetaCyc CPD-9813
4-sphingenine-18:1 (cpd25852): formula C36H69NO3, charge 0, mass 563.0; SMILES CCCCCC/C=C\CCCCCCCCCC(=O)N[C@@H](CO)[C@H](O)/C=C/CCCCCCCCCCCCC; InChIKey TZXPILCYVLWMNW-MZPNUNNSSA-N; synonyms 4-sphingenine-octadecenoate; 4-sphingenine-octadecenoic acid; 4-sphingenine-stearic acid; Cer(d18:1/18:1(11Z)); octadecenoyl-4-sphingenine; sphing-4-enine-18:1-ceramide; MetaCyc CPD-9814
8(Z)-sphingenine-16:0 (cpd25853): formula C34H67NO3, charge 0, mass 537.0; SMILES CCCCCCCCC/C=C\CCCC[C@@H](O)[C@H](CO)NC(=O)CCCCCCCCCCCCCCC; InChIKey WBVLQMCMYUHVOR-OPSJHNODSA-N; synonyms palimitoyl-sphing-cis-8-enine; sphing-8(Z)-enine-16:0; sphing-8(Z)-enine-16:0, ceramide; sphing-8(Z)-enine-hexadecanoate; sphing-8(Z)-enine-hexadecanoic acid; sphing-cis-8-enine-16:0; sphing-cis-8-enine-palmitic acid; MetaCyc CPD-9816
8(E)-sphingenine-16:0 (cpd25854): formula C34H67NO3, charge 0, mass 537.0; SMILES CCCCCCCCC/C=C/CCCC[C@@H](O)[C@H](CO)NC(=O)CCCCCCCCCCCCCCC; InChIKey WBVLQMCMYUHVOR-QYMJACFFSA-N; synonyms palimitoyl-sphing-trans-8-enine; sphing-8(E)-enine-16:0; sphing-8(E)-enine-16:0, ceramide; sphing-8(E)-enine-hexadecanoate; sphing-8(E)-enine-hexadecanoic acid; sphing-trans-8-enine-16:0; sphing-trans-8-enine-palmitic acid; MetaCyc CPD-9817
8(Z)-sphingenine-18:0 (cpd25855): formula C36H71NO3, charge 0, mass 565.0; SMILES CCCCCCCCC/C=C\CCCC[C@@H](O)[C@H](CO)NC(=O)CCCCCCCCCCCCCCCCC; InChIKey JMPLFUURXXTPIA-RVRMMNDTSA-N; synonyms octadecanoyl-sphing-cis-8-enine; sphing-8(Z)-enine-18:0; sphing-8(Z)-enine-18:0, ceramide; sphing-8(Z)-enine-octadecanoate; sphing-8(Z)-enine-octadecanoic acid; sphing-cis-8-enine-18:0; sphing-cis-8-enine-stearic acid; MetaCyc CPD-9818
8(E)-sphingenine-18:0 (cpd25856): formula C36H71NO3, charge 0, mass 565.0; SMILES CCCCCCCCC/C=C/CCCC[C@@H](O)[C@H](CO)NC(=O)CCCCCCCCCCCCCCCCC; InChIKey JMPLFUURXXTPIA-PGFHUBIHSA-N; synonyms octadecanoyl-sphing-trans-8-enine; sphing-8(E)-enine-18:0; sphing-8(E)-enine-18:0, ceramide; sphing-8(E)-enine-octadecanoate; sphing-8(E)-enine-octadecanoic acid; sphing-trans-8-enine-18:0; sphing-trans-8-enine-stearic acid; MetaCyc CPD-9819
8(Z)-sphingenine-19:0 (cpd25857): formula C37H73NO3, charge 0, mass 579.0; SMILES CCCCCCCCC/C=C\CCCC[C@@H](O)[C@H](CO)NC(=O)CCCCCCCCCCCCCCCCCC; InChIKey LCQKZDHUYPDPJZ-JEAWJIOFSA-N; synonyms nonadecanoyl-sphing-cis-8-enine; sphing-8(Z)-enine-19:0; sphing-8(Z)-enine-19:0, ceramide; sphing-8(Z)-enine-nonadecanoate; sphing-8(Z)-enine-nonadecanoic acid; sphing-cis-8-enine-19:0; MetaCyc CPD-9820
8(E)-sphingenine-19:0 (cpd25858): formula C37H73NO3, charge 0, mass 579.0; SMILES CCCCCCCCC/C=C/CCCC[C@@H](O)[C@H](CO)NC(=O)CCCCCCCCCCCCCCCCCC; InChIKey LCQKZDHUYPDPJZ-FUBDJVPVSA-N; synonyms nonadecanoyl-sphing-trans-8-enine; sphing-8(E)-enine-19:0; sphing-8(E)-enine-19:0, ceramide; sphing-8(E)-enine-nonadecanoate; sphing-8(E)-enine-nonadecanoic acid; sphing-trans-8-enine-19:0; MetaCyc CPD-9821
(4E,8E)-sphingadienine-18:0, ceramide (cpd25859): formula C36H69NO3, charge 0, mass 563.0; SMILES CCCCCCCCC/C=C/CC/C=C/[C@@H](O)[C@H](CO)NC(=O)CCCCCCCCCCCCCCCCC; InChIKey WNPWDGNHTKGEDS-JZISHWLJSA-N; synonyms (4E,8E)-sphingadienine-octadecanoate; (4E,8E)-sphingadienine-octadecanoic acid; (4E,8E)-sphingadienine-stearic acid; N-(octadecanoyl)-(4E,8E)-sphinga-4,8-dienine; N-(stearoyl)-(4E,8E)-sphinga-4,8-dienine; all trans-4,8-sphingadienine-18:0; octadecanoyl-(4E,8E)-sphingadienine; sphinga-(4E,8E)-dienine-18:0; MetaCyc CPD-9824
quinidone (cpd25861): formula C21H24NO2, charge 1, mass 321.0; SMILES C=C[C@H]1C[NH+]2CCC1C[C@@H]2C(=O)c1cccc2ccc(OC)cc12; InChIKey CRXASKGWCBWNHJ-MEYYYXTJSA-O; MetaCyc CPD-9832
12-oxo-10Z-dodecenoic acid (cpd25862): formula C12H19O3, charge -1, mass 212.0; SMILES O=C/C=C\CCCCCCCCC(=O)[O-]; InChIKey INMKWUNQKOWGEZ-CLFYSBASSA-M; synonyms (10Z)-12-oxo-10-dodecenoic acid; (10Z)-12-oxo-dodec-10-enoate; (10Z)-12-oxo-dodecenoate; 12-oxo-cis-10-dodecenoate; MetaCyc CPD-9839
2,5,6-trihydroxy-3-methylpyridine (cpd25863): formula C6H7NO3, charge 0, mass 141.0; SMILES Cc1cc(O)c(=O)[nH]c1O; InChIKey FRJPMPHSBXEJSF-UHFFFAOYSA-N; synonyms 5-methylpyridine-2,3,6-triol; MetaCyc CPD-984; reaction: H2O + 3-methyl-5-hydroxy-6-(3-carboxy-3-oxopropenyl)-1H-2-pyridon => 2-oxobut-3-enanoate + 2,5,6-trihydroxy-3-methylpyridine (rxn24161)
heptacosanoate, 25-methyl-methyl ester (cpd25865): formula C29H58O2, charge 0, mass 438.0; SMILES CCC(C)CCCCCCCCCCCCCCCCCCCCCCCC(=O)OC; InChIKey LNEJOJSSSAUPCI-UHFFFAOYSA-N; synonyms heptacosanoic acid, 25-methyl-methyl ester; methyl 25-methylheptacosanoate; MetaCyc CPD-9841
Octadec-a-enoic acid, methyl ester (cpd25869): synonyms n-octadecenoic acid, methyl ester; MetaCyc CPD-9845
MK-8(H2) (cpd25871): formula C51H74O2, charge 0, mass 720.0; SMILES CC(C)=CCC/C(C)=C/CC/C(C)=C/CC/C(C)=C/CC/C(C)=C/CC/C(C)=C/CC/C(C)=C/CCC(C)CCC1=C(C)C(=O)c2ccccc2C1=O; InChIKey RHUBRPMDWXPPKQ-VSCJFDKGSA-N; synonyms I-MK-8(H2); I-dihydromenaquinone-8; alpha-dihydromenaquinone-8; dihydromenaquinone-8; MetaCyc CPD-9850
(2E)-3-phenyl-1-(2,3,4,6-tetramethoxyphenyl)prop-2-en-1-one (cpd25889): formula C19H20O5, charge 0, mass 328.0; SMILES COc1cc(OC)c(C(=O)/C=C/c2ccccc2)c(OC)c1OC; InChIKey FFFNVXJUSGYQSV-ZHACJKMWSA-N; synonyms 2',3',4',6'-tetramethoxychalcone; 2',4',5',6'-Tetramethoxychalcone; MetaCyc CPD-9889
4-hydroxy-8(Z)-sphingenine-18:0 (cpd25890): formula C36H71NO4, charge 0, mass 581.0; SMILES CCCCCCCCC/C=C\CCC[C@@H](O)[C@@H](O)[C@H](CO)NC(=O)CCCCCCCCCCCCCCCCC; InChIKey DPSVAJOUDJRIIM-DJUMRUNUSA-N; synonyms (8Z)-4-hydroxy-sphing-8-enine-18:0; (8Z)-4-hydroxy-sphing-8-enine-18:0 ceramide; (8Z)-4-hydroxy-sphing-8-enine-octadecanoate; (8Z)-4-hydroxy-sphing-8-enine-octadecanoic acid; (8Z)-4-hydroxy-sphing-8-enine-stearic acid; 4-hydroxy-8(Z)-sphingenine-octaadecanoic acid; 4-hydroxy-8(Z)-sphingenine-octadecanoate; 4-hydroxy-8(Z)-sphingenine-stearic acid; MetaCyc CPD-9890
4-hydroxy-8(E)-sphingenine-18:0 (cpd25891): formula C36H71NO4, charge 0, mass 581.0; SMILES CCCCCCCCC/C=C/CCC[C@@H](O)[C@@H](O)[C@H](CO)NC(=O)CCCCCCCCCCCCCCCCC; InChIKey DPSVAJOUDJRIIM-SRVFJMMHSA-N; synonyms (8E)-4-hydroxysphing-8-enine-18:0; (8E)-4-hydroxysphing-8-enine-18:0, ceramide; (8E)-4-hydroxysphing-8-enine-stearate; (8E)-4-hydroxysphing-8-enine-stearic acid; 4-hydroxy-8(E)-sphingenine-stearate; 4-hydroxy-8(E)-sphingenine-stearic acid; 4-hydroxy-trans-8-sphingenine-18:0; 4-hydroxysphing-8(E)-enine-18:0, ceramide; MetaCyc CPD-9891
tritriacont-b-ene (cpd25892): formula C33H66, charge 0; SMILES C=CCCCCCCCCCCCCCCCCCCCCCCCCCCCCCCC; InChIKey DRJAAODMPBOZLH-UHFFFAOYSA-N; synonyms 1-tritriacontene; tritriacont-1-ene; tritriacontene (b); MetaCyc CPD-9892
phenyllactatyl-CoA (cpd25901): formula C30H46N7O18P3S, charge -4, mass 921.0; SMILES CC(C)(COP(=O)([O-])OP(=O)([O-])OC[C@H]1O[C@@H](n2cnc3c(N)ncnc32)[C@H](O)[C@@H]1OP(=O)([O-])[O-])[C@@H](O)C(=O)NCCC(=O)NCCSC(=O)C(O)CC1CCCCC1; InChIKey CHIWZWSEMXNANT-LNSOOWQSSA-J; MetaCyc CPD-9918; reaction: Tropine + phenyllactatyl-CoA => CoA + 6 H+ + Littorine (rxn24723)
3-hydroxypimara-9(11),15-diene (cpd25902): formula C20H32O, charge 0, mass 288.0; SMILES C=C[C@@]1(C)CC=C2[C@@H](CC[C@@H]3C(C)(C)[C@@H](O)CC[C@@]23C)C1; InChIKey HPFBDDHVNYWUGF-MFMLGXQFSA-N; synonyms viguiepinol; MetaCyc CPD-9920
BPH-652 (cpd25903): formula C16H16K3O7PS, charge 0, mass 503.0; SMILES O=P([O][K])([O][K])C(CCCc1cccc(Oc2ccccc2)c1)S(=O)(=O)[O][K]; InChIKey DRADVLDMPYYQDB-UHFFFAOYSA-L; MetaCyc CPD-9926
BPH--698 (cpd25904): formula C19H22K3O6PS, charge 0, mass 529.0; SMILES CCCc1ccc(-c2ccc(CCCC(P(=O)([O][K])[O][K])S(=O)(=O)[O][K])cc2)cc1; InChIKey FZZSEWIFTHAVJY-UHFFFAOYSA-L; MetaCyc CPD-9927
BPH-700 (cpd25905): formula C16H16K3O6PS, charge 0, mass 487.0; SMILES O=P([O][K])([O][K])C(CCCc1ccc(-c2ccccc2)cc1)S(=O)(=O)[O][K]; InChIKey LBNUOQAEVSXSSE-UHFFFAOYSA-L; MetaCyc CPD-9928
BPH-674 (cpd25906): formula C16H16K4O6P2, charge 0, mass 526.0; SMILES O=P([O][K])([O][K])C(CCCc1ccc(-c2ccccc2)cc1)P(=O)([O][K])[O][K]; InChIKey BCYAVSRUQADSRS-UHFFFAOYSA-L; MetaCyc CPD-9929